Flavonoid biosynthesis in Glycyrrhiza echinata (Licorice)

Class: Secondary metabolite biosynthesis

Member: (2S)-flavanone 2-hydroxylase, gene CYP93B1, UniProt P93149, EC 1.14.14.162
  a flavanone + reduced [NADPH--hemoprotein reductase] + O2 => a 2-hydroxyflavanone + oxidized [NADPH--hemoprotein reductase] + H2O + H(+) [RHEA:57584] PMID:9708921
  (2S)-liquiritigenin + reduced [NADPH--hemoprotein reductase] + O2 => licodione + oxidized [NADPH--hemoprotein reductase] + H2O + 2 H(+) [RHEA:15697] PMID:9708921
  (2S)-naringenin + reduced [NADPH--hemoprotein reductase] + O2 => (2S)-2-hydroxynaringenin + oxidized [NADPH--hemoprotein reductase] + H2O + H(+) [RHEA:57588] PMID:9708921
  Cofactors: heme
  Location: Membrane; Single-pass membrane protein
  Function: Catalyzes the formation of licodione and 2-hydroxynaringenin from (2S)-liquiritigenin and (2S)-naringenin, respectively (PubMed:9708921). Can also convert eriodictyol to luteolin (PubMed:9708921).
  Evidence for the pathway: curator inference
Member: 2-hydroxyisoflavanone dehydratase, gene HIDM, UniProt Q5NUF4, EC 3.1.1.1, 4.2.1.105
  (2R,3S)-2,4',7-trihydroxyisoflavanone = daidzein + H2O + H(+) [RHEA:16445] PMID:15734910
  2-hydroxy-2,3-dihydrogenistein = genistein + H2O + H(+) [RHEA:36803] PMID:15734910
  a carboxylic ester + H2O = an alcohol + a carboxylate + H(+) [RHEA:21164] PMID:15734910
